Caption: Proposed metabolic grid for biosynthesis of the type A trichothecenes. The preferred T-2 toxin biosynthetic pathway (boldface arrows) has been previously established in F. sporotrichioides NRRL 3299 (, , , , ). Thin arrows, major alternative biosynthetic routes; dashed arrows, minor routes. Any one of the alternative routes can become the predominant route in response to limitations imposed by a variety of mechanisms, including mutations or other perturbations that alter substrate availability or inhibit the activity of one or more of the TRI enzymes. For example, the routes indicated by the thin arrows define the preferred alternative routes in response to single gene mutations that inactivate either Tri11 (), Tri13 (), or Tri7 (). MAS, monoacetoxyscirpenol.
Paper: Tri1 Encodes the Cytochrome P450 Monooxygenase for C-8 Hydroxylation during Trichothecene Biosynthesis in Fusarium sporotrichioides and Resides Upstream of Another New Tri Gene. Isaac B. Meek, et al. Appl Environ Microbiol. 2003 Mar;69(3):1607-1613. PMC150100, FIG. 5
Pathway figure: Proposed metabolic grid for biosynthesis of the type A trichothecenes
